Pathway: betaine degradation
Organism: Danio rerio (Zebrafish) (Brachydanio rerio)

Class: Amine and polyamine degradation

Sub-pathway: sarcosine from betaine
Step 1 of 2: Betaine--homocysteine S-methyltransferase 1, gene bhmt, UniProt Q32LQ4, EC 2.1.1.5
  L-homocysteine + glycine betaine = N,N-dimethylglycine + L-methionine [RHEA:22336]
  Cofactors: Zn(2+)
  Location: Cytoplasm
